Data on one enzyme class from the literature (BRENDA) (part 3 of 5)
Reaction: S-adenosyl-L-methionine + protein L-isoaspartate = S-adenosyl-L-homocysteine + protein L-isoaspartate alpha-methyl ester
Application in Rattus norvegicus: medicine (a cloned source of this enzyme should be useful in the identification of cellular substrates and for quantitation and localization of isoaspartyl sites in purified proteins, including recombinant proteins used as pharmaceuticals) [David 1995]; molecular biology (betaine administration of rats prevents the ethanol-induced accumulation of isoaspartyl-containing proteins in the liver by restoring the PIMT-catalyzed protein repair reaction through normalizing the hepatocellular SAM:SAH ratios) [Kharbanda 2007]
Natural substrates and products in Cicer arietinum: S-adenosyl-L-methionine + protein L-isoaspartate -> S-adenosyl-L-homocysteine + protein L-isoaspartate alpha-methyl ester [Verma 2013]
Substrates and products in Cicer arietinum: S-adenosyl-L-methionine + L-Val-L-Tyr-L-Pro-(L-iso-Asp)-L-His-L-Ala -> S-adenosyl-L-homocysteine + L-Val-L-Tyr-L-Pro-(L-iso-Asp alpha methyl ester)-L-His-L-Ala [Verma 2010]; S-adenosyl-L-methionine + Val-Tyr-Pro(L-iso-aspartate)-His-Ala -> S-adenosyl-L-homocysteine + Val-Tyr-Pro(L-isoaspartate alpha-methyl ester)-His-Ala [Verma 2013]
Cofactors in Cicer arietinum: S-adenosyl-L-methionine [Verma 2010]
KM in Cicer arietinum: 0.007 mM for S-adenosyl-L-methionine (in HEPES buffer, pH 7.5, at 37°C) [Verma 2010]; 0.25 mM for L-Val-L-Tyr-L-Pro-(L-iso-Asp)-L-His-L-Ala (in HEPES buffer, pH 7.5, at 37°C) [Verma 2010]; 0.006 mM for S-adenosyl-L-methionine (isoform PIMT2, at 37°C and pH 8.0) [Verma 2013]; 0.0065 mM for S-adenosyl-L-methionine (isoform PIMT1, at 37°C and pH 9.0) [Verma 2013]; 0.208 mM for Val-Tyr-Pro(L-iso-aspartate)-His-Ala (isoform PIMT2, at 37°C and pH 8.0) [Verma 2013]; 0.27 mM for Val-Tyr-Pro(L-iso-aspartate)-His-Ala (isoform PIMT1, at 37°C and pH 9.0) [Verma 2013]
Function in Cicer arietinum: physiological function (PIMT1 may have a specifc role in stress adaptation apart from seed) [Verma 2010]; physiological function (isoform PIMT1 enhances seed vigor and longevity by repairing such abnormal proteins mainly in the cytosolic fraction) [Verma 2013]; physiological function (isoform PIMT2 enhances seed vigor and longevity by repairing abnormal isoaspartyl residues predominantly in nuclear proteins upon seed-specific expression) [Verma 2013]
Expression in Cicer arietinum: up-regulated (the activity is elevated about 3fold towards high temperature, cold, salt, dehydration, and oxidative stress induced by paraquat, as well as high pH conditions) [Verma 2010]; up-regulated (isoform PIMT1 transcript accumulation is significantly greater in abscisic acid-treated seedlings than in the control) [Verma 2013]; up-regulated (isoform PIMT2 transcript accumulates about 4fold more relative to the control under environmental stress conditions like treatment with polyethylene glycol, 200 mM sodium chloride or 0.0005 mM paraquat. Isoform PIMT2 transcript accumulation is significantly greater in abscisic acid-treated seedlings than in the control) [Verma 2013]
Localisation in Cicer arietinum: cytosol (isoform PIMT1) [Verma 2013]; nucleus (isoform PIMT2) [Verma 2013]; nucleus (isoform PIMT2') [Verma 2013]; plasma membrane (isoform PIMT2) [Verma 2013]; plasma membrane (isoform PIMT2') [Verma 2013]
Source tissue in Cicer arietinum: leaf [Verma 2010, Verma 2013]; root [Verma 2010, Verma 2013]; seed (PIMT1 is distributed across the organs with maximum levels in seed) [Verma 2010]; shoot [Verma 2010]; seed [Verma 2013]
Subunits in Cicer arietinum: x * 25000, isoform PIMT1, SDS-PAGE [Verma 2013]; x * 31000, isoform PIMT2, SDS-PAGE [Verma 2013]
Molecular weight in Cicer arietinum: 25000 Da (x * 25000, isoform PIMT1, SDS-PAGE) [Verma 2013]; 31000 Da (x * 31000, isoform PIMT2, SDS-PAGE) [Verma 2013]
pH optimum in Cicer arietinum: 9 [Verma 2010]; 6-9 (maximum enzyme activity at pH 6.0 to 8.0, while the enzyme activity is significantly inhibited above pH 9.5) [Verma 2013]
pH range in Cicer arietinum: 8-10 [Verma 2010]
Temperature optimum in Cicer arietinum: 50 °C [Verma 2010]; 50 °C (maximum activity at 50°C. At temperatures above 60°C, enzyme activity shows a sharp decline) [Verma 2013]
Temperature range in Cicer arietinum: 35-55 °C [Verma 2010]
pH stability in Cicer arietinum: 9.5 (above pH 9.5 the enzyme activity rapidly declines) [Verma 2010]
Thermal stability in Cicer arietinum: 60 °C (at temperature above 60°C, PIMT activity shows a sharp decline) [Verma 2010]
Cloning in Cicer arietinum: expressed in Escherichia coli BL21(DE3) cells [Verma 2010]; expressed in Arabidopsis thaliana [Verma 2013]
Purification in Cicer arietinum: nickel-charged affnity column chromatography [Verma 2010]
Natural substrates and products in Bos taurus: S-adenosyl-L-methionine + protein L-isoaspartate <=> S-adenosyl-L-homocysteine + protein L-isoaspartate alpha-methyl ester [Johnson 1985]; S-adenosyl-L-methionine + protein L-isoaspartate -> S-adenosyl-L-homocysteine + protein L-isoaspartate alpha-methyl ester (key role in degradation or repair of deamination damaged proteins) [Aswad 1987]; S-adenosyl-L-methionine + protein L-isoaspartate -> S-adenosyl-L-homocysteine + protein L-isoaspartate alpha-methyl ester [Gilbert 1988, Ota 1988, Ingrosso 1989, Lowenson 1990, Fu 1991, Ingrosso 1991, Boivin 1995, David 1995]; PIMT level is downregulated by proteasomal degradation, involving the PI3K pathway, during cell attachment. The regulation of PIMT level upon cell-substratum contact suggests a potential role for PIMT in biological processes such as wound healing, cell migration, and tumor metastasis dissemination [Lanthier 2006]
Substrates and products in Bos taurus: S-adenosyl-L-methionine + gamma-globulin <=> S-adenosyl-L-homocysteine + ? [Johnson 1985]; S-adenosyl-L-methionine + isoACTH <=> S-adenosyl-L-homocysteine + ? [Johnson 1985]; S-adenosyl-L-methionine + protein L-isoaspartate -> S-adenosyl-L-homocysteine + protein L-isoaspartate alpha-methyl ester [Aswad 1987]; S-adenosyl-L-methionine + GFDL-isoD-GGGVG -> S-adenosyl-L-homocysteine + ? [Lowenson 1990]; S-adenosyl-L-methionine + KASA (isoD) LAKY -> S-adenosyl-L-homocysteine + ? [Lowenson 1990]; S-adenosyl-L-methionine + KQVV-isoD-SAYEVIK -> S-adenosyl-L-homocysteine + ? [Lowenson 1990]; S-adenosyl-L-methionine + KVTCK-isoD-GQTNCYQSK -> ? [Lowenson 1990]; S-adenosyl-L-methionine + ovalbumin -> S-adenosyl-L-homocysteine + ? [Lowenson 1990, Fu 1991]; S-adenosyl-L-methionine + protein D-aspartate -> S-adenosyl-L-homocysteine + protein D-aspartate beta-methyl ester [Lowenson 1990, Fu 1991, Ingrosso 1991]; S-adenosyl-L-methionine + synapsin I -> S-adenosyl-L-homocysteine + ? [Lowenson 1990]; S-adenosyl-L-methionine + VYP-isoD-AA -> ? [Lowenson 1990]; S-adenosyl-L-methionine + VYP-isoD-GA -> S-adenosyl-L-homocysteine + ? [Lowenson 1990]; S-adenosyl-L-methionine + VYP-isoD-SA -> ? [Lowenson 1990]; S-adenosyl-L-methionine + gamma-globulin -> S-adenosyl-L-homocysteine + ? [David 1995]
KM in Bos taurus: 0.013 mM for isoACTH [Johnson 1985]; 0.00055 mM for KQVV-isoD-SAYEVIK [Lowenson 1990]; 0.00088 mM for KASA (isoD) LAKY [Lowenson 1990]; 0.0012 mM for synapsin I [Lowenson 1990]; 0.00167 mM for VYP-isoD-AA [Lowenson 1990]; 0.00304 mM for VYP-isoD-SA [Lowenson 1990]; 0.0035 mM for GFDL-isoD-GGGVG [Lowenson 1990]; 0.00425 mM for VYP-isoD-GA [Lowenson 1990]; 0.00617 mM for KVTCK-isoD-GQTNCYQSK [Lowenson 1990]; 0.0368 mM for ovalbumin [Lowenson 1990]
Specific activity in Bos taurus: 0.012-0.016 µmol/min/mg [Johnson 1985]
Source tissue in Bos taurus: brain [Johnson 1985, Aswad 1987, Gilbert 1988, Ota 1988, Ingrosso 1989, Lowenson 1990, Fu 1991, Ingrosso 1991, Boivin 1995, David 1995]; erythrocyte [Johnson 1985, Aswad 1987, Gilbert 1988, Ota 1988, Ingrosso 1989, Lowenson 1990, Fu 1991, Ingrosso 1991, Boivin 1995]; thymus [Ota 1988]; lens [Lowenson 1990]; kidney [Boivin 1995]; aortic endothelium (PIMT expression in bovine aortic endothelial cells is regulated by cell detachment and readhesion to a substratum) [Lanthier 2006]; carcinoma cell (PIMT levels are regulated by cell adhesion in various cancer cell lines. The upregulation of PIMT expression could be prevented by an anti-alphavbeta3 antibody (LM609) or by a cyclic RGD peptide (XJ735) specific to integrin alphavbeta3. PIMT expression returns to the basal level when cells are replated on a substratum after detachment, though downregulation of PIMT expression could be partly prevented by the PI3K inhibitors LY294002 and wortmannin, as well as by the proteasome inhibitors MG-132, lactacystin, and beta-lactone) [Lanthier 2006]
Subunits in Bos taurus: monomer (1 * 26500, isoenzyme I and II, SDS-PAGE) [Gilbert 1988]; monomer [Ingrosso 1989, Ingrosso 1991]
Molecular weight in Bos taurus: 26500 Da (SDS-PAGE) [Gilbert 1988, Ingrosso 1989]; 27000 Da (brain enzyme) [Ota 1988]; 35000 Da (thymus enzyme) [Ota 1988]; 24500 Da (amino acid sequence) [Boivin 1995]; 27000 Da (SDS-PAGE) [Boivin 1995]
Purification in Bos taurus: 2 isozymes [Gilbert 1988]
Natural substrates and products in Escherichia coli: S-adenosyl-L-methionine + protein L-isoaspartate -> S-adenosyl-L-homocysteine + protein L-isoaspartate alpha-methyl ester [Gilbert 1988, Ingrosso 1989, Ingrosso 1991, David 1995, Mudgett 1996, Ichikawa 1998, O'Connor 1998, Niewmierzycka 1999, Thapar 2000, Thapar 2001, Thapar 2002]; S-adenosyl-L-methionine + protein L-isoaspartate -> S-adenosyl-L-homocysteine + protein L-isoaspartate alpha-methyl ester (repair and/or degradation of spontaneously damaged proteins) [Fu 1991]; S-adenosyl-L-methionine + protein L-isoaspartate -> S-adenosyl-L-homocysteine + protein L-isoaspartate alpha-methyl ester (the enzyme might by overburdened in some physiological conditions and its overproduction may be beneficial in conditions in which protein aggregation occrus, for example during biotechnological protein overproduction or in protein aggregation diseases) [Kern 2005]; S-adenosyl-L-methionine + protein L-isoaspartate -> S-adenosyl-L-homocysteine + protein L-isoaspartate alpha-methyl ester (the enzyme might by overburdened in some physiological conditions and its overproduction may be beneficial in conditions in which protein aggregation occurs, for example during biotechnological protein overproduction or in protein aggregation diseases) [Kern 2005]; S-adenosyl-L-methionine + protein L-isoaspartate -> S-adenosyl-L-homocysteine + protein L-isoaspartate alpha-methyl ester (the enzyme prevents the accumulation of deaminated proteins) [Kindrachuk 2003]; S-adenosyl-L-methionine + protein L-isoaspartate -> S-adenosyl-L-homocysteine + protein L-isoaspartate alpha-methyl ester (the enzyme can stimulate repair of isoaspartyl residues arising spontaneously in proteins to normal L-aspartyl residues. Protein repair by the enzyme plays a key role in long-term stress survival only at alkaline pH in Escherichia coli, and it may function primarily to repair damage in cells that are recovering from nutrient limitation and those cells that are able to divide during long-term stationary phase) [Hicks 2005]; S-adenosyl-L-methionine + protein D-isoaspartate -> S-adenosyl-L-homocysteine + protein D-isoaspartate alpha-methyl ester [Fang 2010]
Substrates and products in Escherichia coli: S-adenosyl-L-methionine + ovalbumin -> S-adenosyl-L-homocysteine + ? [Fu 1991, Ichikawa 1998, Thapar 2000, Thapar 2001, Thapar 2002]; S-adenosyl-L-methionine + protein D-aspartate -> S-adenosyl-L-homocysteine + protein D-aspartate beta-methyl ester [Fu 1991, Ingrosso 1991, Thapar 2000, Thapar 2002]; S-adenosyl-L-methionine + protein L-isoaspartate -> S-adenosyl-L-homocysteine + protein L-isoaspartate alpha-methyl ester [Fu 1991]; S-adenosyl-L-methionine + KASA (isoD) LAKY -> S-adenosyl-L-homocysteine + ? (synthetic methyl acceptor) [Ichikawa 1998]; S-adenosyl-L-methionine + VYP (isoD) HA -> S-adenosyl-L-homocysteine + ? [Ichikawa 1998]; S-adenosyl-L-methionine + KASA (isoD) LAKY -> S-adenosyl-L-homocysteine + ? [Thapar 2000]
Inhibitors (-) in Escherichia coli: S-adenosyl-L-homocysteine [Fang 2010]
KM in Escherichia coli: 0.0118 mM for VYP (isoD) HA [Ichikawa 1998]; 0.0506 mM for KASA (isoD) LAKY [Ichikawa 1998]; 0.727 mM for ovalbumin [Ichikawa 1998, Thapar 2000]; 0.0118 mM for VYP (isoAsp) HA [Thapar 2000]; 0.0506 mM for KASA (isoAsp) LAKY [Thapar 2000]
Specific activity in Escherichia coli: 0.0000069 µmol/min/mg [Fu 1991]
Localisation in Escherichia coli: cytosol [Ingrosso 1989, Fu 1991, Mudgett 1996, Ichikawa 1998, Niewmierzycka 1999, Thapar 2000]
Subunits in Escherichia coli: monomer [Gilbert 1988, Ingrosso 1989, Ingrosso 1991, Ichikawa 1998, Thapar 2000]; monomer (1 * 24000, SDS-PAGE) [Fu 1991]; monomer (1 * 21900, calculated from amino acid sequence) [Fang 2010]
Molecular weight in Escherichia coli: 24000 Da (gel filtration) [Fu 1991]; 35000 Da (SDS-PAGE) [Ichikawa 1998]; 21900 Da (1 * 21900, calculated from amino acid sequence) [Fang 2010]; 23300 Da (gel filtration) [Fang 2010]
pH optimum in Escherichia coli: 5.5 [Ichikawa 1998]
Temperature optimum in Escherichia coli: 45 °C [Thapar 2000, Thapar 2001]
Temperature range in Escherichia coli: 25-65 °C [Thapar 2001]
Crystal structure in Escherichia coli: in complex with S-adenosyl-L-homocysteine, hanging drop vapor diffusion method, using 0.1 M HEPES-Na [pH 7.5], 0.8 M monosodium dihydrogen phosphate, and 0.8 M monopotassium dihydrogen phosphate, at 15°C [Fang 2010]
Cloning in Escherichia coli: pcm gene sequenced [Fu 1991]; overexpression in Escherichia coli [Kern 2005]; overexpression of the enzyme in Escherichia coli increases heat shock survival by a mechanism independent of methyltransferase activity [Kindrachuk 2003]; expressed in Escherichia coli strain B834 (DE3) [Fang 2010]
Purification in Escherichia coli: chelating Sepharose column chromatography [Fang 2010]
Natural substrates and products in Oryza sativa: S-adenosyl-L-methionine + protein L-isoaspartate -> S-adenosyl-L-homocysteine + protein L-isoaspartate alpha-methyl ester [Thapar 2000, Thapar 2001, Wei 2015, Petla 2016]
Substrates and products in Oryza sativa: S-adenosyl-L-methionine + KASA-L-isoAsp-LAKY -> S-adenosyl-L-homocysteine + ? [Thapar 2000, Thapar 2001]; S-adenosyl-L-methionine + ovalbumin -> S-adenosyl-L-homocysteine + ? [Thapar 2000, Thapar 2001]; S-adenosyl-L-methionine + VYP-L-isoAsp-HA -> S-adenosyl-L-homocysteine + ? [Thapar 2000, Thapar 2001]; S-adenosyl-L-methionine + VYP-(L-iso-Asp)-HA -> S-adenosyl-L-homocysteine + VYP-(L-iso-Asp-alpha-methyl ester)-HA [Petla 2016]
KM in Oryza sativa: 0.33 mM for VYP-L-isoAsp-HA [Thapar 2001]; 1.03 mM for ovalbumin [Thapar 2001]; 0.01 mM for S-adenosyl-L-methionine (isoform PIMT1, at pH 8.0 and 45°C) [Petla 2016]; 0.01 mM for S-adenosyl-L-methionine (mutant DELTAPIMT2, at pH 8.0 and 45°C) [Petla 2016]; 0.011 mM for S-adenosyl-L-methionine (isoform PIMT1, at pH 8.0 and 50°C) [Petla 2016]; 0.133 mM for VYP-(L-iso-Asp)-HA (isoform PIMT1, at pH 8.0 and 50°C) [Petla 2016]; 0.145 mM for VYP-(L-iso-Asp)-HA (mutant DELTAPIMT2, at pH 8.0 and 45°C) [Petla 2016]; 0.153 mM for VYP-(L-iso-Asp)-HA (isoform PIMT1, at pH 8.0 and 45°C) [Petla 2016]
Specific activity in Oryza sativa: 0.0000215 µmol/min/mg [Thapar 2001]
Function in Oryza sativa: physiological function (the enzyme improves seed longevity by preserving embryo vigor and viability) [Wei 2015]; physiological function (the enzyme repairs antioxidative enzymes and proteins which restrict reactive oxygen species accumulation, lipid peroxidation, etc. in seed, particularly during aging, thus contributing to seed vigor and longevity) [Petla 2016]
Expression in Oryza sativa: up-regulated (enzyme activity gradually increases as seed development proceeds, with maximum activity during maturation drying. The enzyme activity is also stimulated in the presence of various phytohormones, especially abscisic acid) [Petla 2016]
Localisation in Oryza sativa: cytosol (isoform PIMT1) [Wei 2015]; nucleus (isoform PIMT1) [Wei 2015]
Source tissue in Oryza sativa: seed [Thapar 2000, Thapar 2001, Wei 2015, Petla 2016]; leaf (highest expression of isoform PIMT2) [Wei 2015]; root [Wei 2015]; stem (highest expression of isoform PIMT1) [Wei 2015]; embryo [Petla 2016]; endosperm [Petla 2016]
Subunits in Oryza sativa: x * 26000, SDS-PAGE [Wei 2015]; monomer (1 * 26000, isoform PIMT1, SDS-PAGE) [Petla 2016]; monomer (1 * 31000, isoform PIMT2, SDS-PAGE) [Petla 2016]
Molecular weight in Oryza sativa: 26000 Da (x * 26000, SDS-PAGE) [Wei 2015]
pH optimum in Oryza sativa: 8 (isoforms PIMT1 and PIMT2) [Petla 2016]
pH range in Oryza sativa: 5-9 (isoforms PIMT1 and PIMT2 show high activity between pH 5.0 and 9.0) [Petla 2016]
Temperature optimum in Oryza sativa: 45-55 °C [Thapar 2001]; 45 °C (isoform PIMT1) [Petla 2016]; 50 °C (isoform PIMT1) [Petla 2016]
Temperature range in Oryza sativa: 30-55 °C (isoforms PIMT1 and PIMT2 show high activity between 30 and 55°C) [Petla 2016]
Cloning in Oryza sativa: expressed in Escherichia coli [Petla 2016]
Purification in Oryza sativa: Ni+ affinity column chromatography [Wei 2015]; nickel charged affinity column chromatography [Petla 2016]
Natural substrates and products in Pyrococcus furiosus: S-adenosyl-L-methionine + protein L-isoaspartate -> S-adenosyl-L-homocysteine + protein L-isoaspartate alpha-methyl ester (protein repair methyltransferase) [Griffith 2001]; S-adenosyl-L-methionine + protein L-isoaspartate -> S-adenosyl-L-homocysteine + protein L-isoaspartate alpha-methyl ester [Thapar 2002]
Substrates and products in Pyrococcus furiosus: S-adenosyl-L-methionine + protein L-isoaspartate -> S-adenosyl-L-homocysteine + protein L-isoaspartate alpha-methyl ester [Griffith 2001]; O-succinyl-L-homoserine, succinyl choline chloride, succinyl acetone, succinic acid and succinamic acid are no substrates [Thapar 2002]; S-adenosyl-L-methionine + KASA (D-Asp) LAKY -> S-adenosyl-L-homocysteine + ? [Thapar 2002]; S-adenosyl-L-methionine + KASA-L-isoAsp-LAKY -> S-adenosyl-L-homocysteine + ? [Thapar 2002]; S-adenosyl-L-methionine + N-succinyl-AAA-p-nitroanilide -> S-adenosyl-L-homocysteine + ? [Thapar 2002]; S-adenosyl-L-methionine + N-succinyl-AAPF-p-nitroanilide -> S-adenosyl-L-homocysteine + ? [Thapar 2002]; S-adenosyl-L-methionine + N-succinyl-AAPL-p-nitroanilide -> S-adenosyl-L-homocysteine + ? [Thapar 2002]; S-adenosyl-L-methionine + N-succinyl-AAV-p-nitroanilide -> S-adenosyl-L-homocysteine + ? [Thapar 2002]; S-adenosyl-L-methionine + N-succinyl-AAVA-p-nitroanilide -> S-adenosyl-L-homocysteine + ? [Thapar 2002]; S-adenosyl-L-methionine + ovalbumin -> S-adenosyl-L-homocysteine + ? [Thapar 2002]; S-adenosyl-L-methionine + protein D-aspartate -> S-adenosyl-L-homocysteine + protein D-aspartate beta-methyl ester [Thapar 2002]; S-adenosyl-L-methionine + succinamide -> S-adenosyl-L-homocysteine + ? [Thapar 2002]; S-adenosyl-L-methionine + VYP-L-isoAsp-HA -> S-adenosyl-L-homocysteine + ? [Thapar 2002]
Cofactors in Pyrococcus furiosus: S-adenosyl-L-methionine (active methyl-donating cofactor) [Griffith 2001]; adenosine (tightly bound cofactor) [Thapar 2002]; S-adenosyl-L-homocysteine (tightly bound cofactor) [Thapar 2002]; S-adenosyl-L-methionine [Thapar 2002]
Inhibitors (-) in Pyrococcus furiosus: 5'-deoxy-5'-methylthioadenosine [Thapar 2002]; adenosine [Thapar 2002]; S-adenosylhomocysteine (potent inhibitor at pH 4 and 7.5) [Thapar 2002]
KM in Pyrococcus furiosus: 0.00026 mM for KASA (isoAsp) LAKY (68°C, pH 7.5) [Thapar 2002]; 0.00053 mM for VYP-L-isoAsp-HA (68°C, pH 7.5) [Thapar 2002]; 0.00055 mM for KASA (isoAsp) LAKY [Thapar 2002]; 0.00059 mM for VYP-L-isoAsp-HA (37°C, pH 7.5) [Thapar 2002]; 0.00341 mM for S-adenosyl-L-methionine (68°C, pH 7.5) [Thapar 2002]; 0.00463 mM for ovalbumin (68°C, pH 7.5) [Thapar 2002]; 0.008 mM for VYP-L-isoAsp-HA (68°C, pH 4) [Thapar 2002]; 0.021 mM for KASA (isoAsp) LAKY (68°C, pH 4.0) [Thapar 2002]; 0.023 mM for KASA (D-Asp) LAKY [Thapar 2002]; 0.166 mM for ovalbumin [Thapar 2002]; 0.375 mM for N-succinyl-AAVAp-nitroanilide (68°C, pH 7.5) [Thapar 2002]; 11 mM for N-succinyl-AAVAp-nitroanilide (68°C, pH 4.0) [Thapar 2002]
pH optimum in Pyrococcus furiosus: 4 [Thapar 2002]
pH range in Pyrococcus furiosus: 3-10 [Thapar 2002]
Temperature optimum in Pyrococcus furiosus: 45-55 °C [Thapar 2002]; 85 °C [Thapar 2002]
Temperature range in Pyrococcus furiosus: 4-95 °C [Thapar 2002]
Thermal stability in Pyrococcus furiosus: 85-95 °C (little or no loss of activity) [Thapar 2002]
Cloning in Pyrococcus furiosus: cloned and expressed in Escherichia coli TOP10 [Thapar 2002]
Purification in Pyrococcus furiosus: recombinant protein [Thapar 2002]
Natural substrates and products in Caenorhabditis elegans: S-adenosyl-L-methionine + protein L-isoaspartate -> S-adenosyl-L-homocysteine + protein L-isoaspartate alpha-methyl ester [Ichikawa 1998, Niewmierzycka 1999, Thapar 2000, Thapar 2001, Thapar 2002, Gomez 2008, Khare 2011]
Substrates and products in Caenorhabditis elegans: S-adenosyl-L-methionine + KASA (isoD) LAKY -> S-adenosyl-L-homocysteine + ? (synthetic methyl acceptor) [Ichikawa 1998]; S-adenosyl-L-methionine + ovalbumin -> S-adenosyl-L-homocysteine + ? [Ichikawa 1998, Thapar 2000, Thapar 2001, Thapar 2002]; S-adenosyl-L-methionine + VYP (isoD) HA -> S-adenosyl-L-homocysteine + ? [Ichikawa 1998]; S-adenosyl-L-methionine + KASA (isoD) LAKY -> S-adenosyl-L-homocysteine + ? [Thapar 2000]; S-adenosyl-L-methionine + KASA-L-isoaspartyl-LAKY -> S-adenosyl-L-homocysteine + ? [Khare 2011]
Cofactors in Caenorhabditis elegans: S-adenosyl-L-methionine [Gomez 2008]
KM in Caenorhabditis elegans: 0.0031 mM for S-adenosyl-L-methionine [Ichikawa 1998, Thapar 2000]; 0.00912 mM for KASA (isoD) LAKY [Ichikawa 1998]; 0.0194 mM for VYP (isoD) HA [Ichikawa 1998, Thapar 2000]; 0.00912 mM for KASA (isoAsp) LAKY [Thapar 2000]
Function in Caenorhabditis elegans: physiological function (worms lacking the pcm-1 gene exhibit reduced longevity as SDS-isolated dauer larvae and as arrested L1 larvae under starvation stress, while overexpression leads to increased adult longevity) [Gomez 2008]; physiological function (enzyme overexpressor adult animals display increased resistance to severe thermal stress (37°C). The enzyme plays a signaling role in lifespan extension that involves the insulin/insulin-like growth factor-1 signaling pathway, but is independent of its function in overall protein repair. Enzyme overexpression extends lifespan in a DAF-16-dependent manner under mild thermal stress (25°C)) [Khare 2011]
Expression in Caenorhabditis elegans: down-regulated (pcm-1 dauer and dauer-like larvae display an average of 46% decrease in lifespan in comparison to N2 dauer and dauer-like larvae) [Gomez 2008]; up-regulated (upon heat shock and dauer formation-inducing conditions, there is additional pcm-1 expression in body wall muscle nuclei and actomyosin filaments and in hypodermal cells) [Gomez 2008]
Localisation in Caenorhabditis elegans: cytosol [Ichikawa 1998, Niewmierzycka 1999, Thapar 2000]; actomyosin [Gomez 2008]; cytoplasm [Gomez 2008]; nucleus [Gomez 2008]; perikaryon [Gomez 2008]
Source tissue in Caenorhabditis elegans: larva [Niewmierzycka 1999]; body wall [Gomez 2008]; distal tip [Gomez 2008]; enteric muscle [Gomez 2008]; gonad [Gomez 2008]; hypodermis [Gomez 2008]; neural cord [Gomez 2008]; neuron [Gomez 2008]; neuron (head region, lateral interneurons and tail region) [Gomez 2008]; pharyngeal muscle [Gomez 2008]; pharynx [Gomez 2008]; reproductive tissue [Gomez 2008]; spermathecum [Gomez 2008]; vulva [Gomez 2008]
Temperature range in Caenorhabditis elegans: 25-65 °C [Thapar 2001]
Cloning in Caenorhabditis elegans: disruption of the pcm gene [Ichikawa 1998, Niewmierzycka 1999]
Purification in Caenorhabditis elegans: recombinant protein [Thapar 2000]

Enzyme: EC 2.1.1.77: protein-L-isoaspartate(D-aspartate) O-methyltransferase.
Names used in Rattus norvegicus: PCMT [Gingras 1991, Boivin 1995]; PIMT [David 1995, Weber 1997, David 1999, Young 2001, Kharbanda 2007, Carter 2008, Chatterjee 2019, Dung 2016]; protein L-isoaspartyl methyltransferase [Kharbanda 2007, Carter 2008, Dung 2016]; protein-L-isoaspartyl methyltransferase [Chatterjee 2019]
Protein in Cicer arietinum: D2IWA7 (cultivar BGD72) [Verma 2010]; PIMT2 (M4I6P1), PIMT2 (M4I787) (variant BGD72; PIMT2 (M4I6P1): isoform PIMT2'; variant BGD72; PIMT2 (M4I787): isoform PIMT2; variant BGD72) [Verma 2013]
Names used in Cicer arietinum: PIMT1 [Verma 2010]; protein L-isoaspartyl methyltransferase1 [Verma 2010]; PIMT1 (isoform) [Verma 2013]; PIMT2 (isoform) [Verma 2013]; PIMT2' (isoform) [Verma 2013]; protein L-isoaspartyl methyltransferase2 [Verma 2013]
Protein in Bos taurus: bovine [Johnson 1985, Aswad 1987, Gilbert 1988, Ota 1988, Ingrosso 1989, Lowenson 1990, Fu 1991, Ingrosso 1991, Boivin 1995, David 1995]; studied in [Lanthier 2006]
Names used in Bos taurus: PCMT [Johnson 1985, Boivin 1995]; PIMT [Lanthier 2006]
Protein in Escherichia coli: studied in [Gilbert 1988, Ingrosso 1989, Fu 1991, Ingrosso 1991, David 1995, Mudgett 1996, Ichikawa 1998, O'Connor 1998, Niewmierzycka 1999, Thapar 2000, Thapar 2001, Thapar 2002, Kern 2005, Kindrachuk 2003, Hicks 2005]; pcm (P0A7A5) [Fang 2010]
Names used in Escherichia coli: type II methyltransferase [Fu 1991]; IAMT [Mudgett 1996]; PIMT [Kern 2005, Kindrachuk 2003, Fang 2010]; protein isoaspartate methyltransferase [Kern 2005]; L-isoaspartate O-methyltransferase [Kindrachuk 2003]; L-isoaspartyl protein carboxyl methyltransferase [Hicks 2005]; PCM [Hicks 2005]; protein L-isoaspartyl methyltransferase [Fang 2010]
Protein in Oryza sativa: rice [Thapar 2000, Thapar 2001]; cultivar Nipponbare and ZH11 [Wei 2015]; cultivar pusa basmati-1 [Petla 2016]
Names used in Oryza sativa: PIMT1 (isoform) [Wei 2015, Petla 2016]; PIMT2 (isoform) [Wei 2015, Petla 2016]; protein-L-isoaspartyl methyltransferase [Wei 2015]; PIMT [Petla 2016]; protein L-isoaspartyl O-methyltransferase [Petla 2016]
Protein in Pyrococcus furiosus: pcm (Q8TZR3) [Griffith 2001]; studied in [Thapar 2002]
Protein in Caenorhabditis elegans: studied in [Ichikawa 1998, Niewmierzycka 1999, Thapar 2000, Thapar 2001, Thapar 2002, Gomez 2008, Khare 2011]
Names used in Caenorhabditis elegans: protein L-isoaspartate (D-aspartate) O-methyltransferase [Niewmierzycka 1999]; PCM-1 [Gomez 2008, Khare 2011]; protein L-isoaspartyl-O-methyltransferase [Gomez 2008]; protein L-isoaspartyl methyltransferase [Khare 2011]

References:
[Johnson 1985] Johnson, B.A.; Aswad, D.W. Enzymatic protein carboxyl methylation at physiological pH: cyclic imide formation explains rapid methyl turnover (1985), Biochemistry, 24, 2581-2586.
[Aswad 1987] Aswad, D.W.; Johnson, B.A. The unusual substrate specificity of eukaryotic protein carboxyl methyltranferases (1987), Trends Biochem. Sci., 12, 155-158.
[Gilbert 1988] Gilbert, J.M.; Fowler, A.; Bleibaum, J.; Clarke, S. Purification of homologous protein carboxyl methyltransferase isozymes from human and bovine erythrocytes (1988), Biochemistry, 27, 5227-5233.
[Ota 1988] Ota, I.M.; Gilbert, J.M.; Clarke, S. Two major isozymes of the protein D-aspartyl/L-isoaspartyl methyltransferase from human erythrocytes (1988), Biochem. Biophys. Res. Commun., 151, 1136-1143.
[Ingrosso 1989] Ingrosso, D.; Fowler, A.V.; Bleibaum, J.; Clarke, S. Sequence of the D-aspartyl/L-isoaspartyl protein methyltransferase from human erythrocytes. Common sequence motifs for protein, DNA, RNA, and small molecule S-adenosylmethionine-dependent methyltransferases (1989), J. Biol. Chem., 264, 20131-20139.
[Lowenson 1990] Lowenson, J.D.; Clarke, S. Identification of isoaspartyl-containing sequences in peptides and proteins that are usually poor substrates for the class II protein carboxyl methyltransferase (1990), J. Biol. Chem., 265, 3106-3110.
[Fu 1991] Fu, J.C.; Ding, L.; Clarke, S. Purification, gene cloning, and sequence analysis of an L-isoaspartyl protein carboxyl methyltransferase from Escherichia coli [published erratum appears in J Biol Chem 1992 Jun 5;267(16):11660] (1991), J. Biol. Chem., 266, 14562-14572.
[Gingras 1991] Gingras, D.; Menard, P.; Beliveau, R. Protein carboxyl methylation in kidney brush-border membranes (1991), Biochim. Biophys. Acta, 1066, 261-267.
[Ingrosso 1991] Ingrosso, D.; Kagan, R.M.; Clarke, S. Distinct C-terminal sequences of isozymes I and II of the human erythrocyte L-isoaspartyl/D-aspartyl protein methyltransferase [published erratum appears in Biochem Biophys Res Commun 1991 Apr 15;176(1):549] (1991), Biochem. Biophys. Res. Commun., 175, 351-358.
[Boivin 1995] Boivin, D.; Bilodeau, D.; Beliveau, R. Immunochemical characterization of L-isoaspartyl-protein carboxyl methyltransferase from mammalian tissues (1995), Biochem. J., 309, 993-998.
[David 1995] David, C.L.; Aswad, D.W. Cloning, expression, and purification of rat brain protein L-isoaspartyl methyltransferase (1995), Protein Expr. Purif., 6, 312-318.
[Mudgett 1996] Mudgett, M.B.; Clarke, S. A distinctly regulated protein repair L-isoaspartylmethyltransferase from Arabidopsis thaliana (1996), Plant Mol. Biol., 30, 723-737.
[Weber 1997] Weber, D.J.; McFadden, P.N. Detection and characterization of a protein isoaspartyl methyltransferase which becomes trapped in the extracellular space during blood vessel injury (1997), J. Protein Chem., 16, 257-267.
[Ichikawa 1998] Ichikawa, J.K.; Clarke, S. A highly active protein repair enzyme from an extreme thermophile: the L-isoaspartyl methyltransferase from Thermotoga maritima (1998), Arch. Biochem. Biophys., 358, 222-231.
[O'Connor 1998] O'Connor, M.B.; O'Connor, C.M. Complex interactions of the protein L-isoaspartyl methyltransferase and calmodulin revealed with the yeast two-hybrid system (1998), J. Biol. Chem., 273, 12909-12913.
[David 1999] David, C.L.; Pierce, V.A.; Aswad, D.W.; Gibbs, A.G. The effect of urea exposure on isoaspartyl content and protein L-isoaspartate methyltransferase activity in Drosophila melanogaster (1999), Comp. Biochem. Physiol. B, 124B, 423-427.
[Niewmierzycka 1999] Niewmierzycka, A.; Clarke, S. Do damaged proteins accumulate in Caenorhabditis elegans L-isoaspartate methyltransferase (pcm-1) deletion mutants? (1999), Arch. Biochem. Biophys., 364, 209-218.
[Thapar 2000] Thapar, N.; Clarke, S. Expression, Purification, and Characterization of the Protein Repair L-Isoaspartyl Methyltransferase from Arabidopsis thaliana (2000), Protein Expr. Purif., 20, 237-251.
[Griffith 2001] Griffith, S.C.; Sawaya, M.R.; Boutz, D.R.; Thapar, N.; Katz, J.E.; Clarke, S.; Yeates, T.O. Crystal Structure of a Protein Repair Methyltransferase from Pyrococcus furiosus with its L-Isoaspartyl Peptide Substrate (2001), J. Mol. Biol., 313, 1103-1116.
[Thapar 2001] Thapar, N.; Kim, A.K.; Clarke, S. Distinct patterns of expression but similar biochemical properties of protein L-isoaspartyl methyltransferase in higher plants (2001), Plant Physiol., 125, 1023-1035.
[Young 2001] Young, A.L.; Carter, W.G.; Doyle, H.A.; Mamula, M.J.; Aswad, D.W. Structural integrity of histone H2B in vivo requires the activity of protein L-isoaspartate O-methyltransferase, a putative protein repair enzyme (2001), J. Biol. Chem., 276, 37161-37165.
[Thapar 2002] Thapar, N.; Griffith, S.C.; Yeates, T.O.; Clarke, S. Protein repair methyltransferase from the hyperthermophilic archaeon Pyrococcus furiosus: unusual methyl-accepting affinity for D-aspartyl and N-succinyl-containing peptides (2002), J. Biol. Chem., 277, 1058-1065.
[Kern 2005] Kern, R.; Malki, A.; Abdallah, J.; Liebart, J.C.; Dubucs, C.; Yu, M.H.; Richarme, G. Protein isoaspartate methyltransferase is a multicopy suppressor of protein aggregation in Escherichia coli (2005), J. Bacteriol., 187, 1377-1383.
[Kindrachuk 2003] Kindrachuk, J.; Parent, J.; Davies, G.F.; Dinsmore, M.; Attah-Poku, S.; Napper, S. Overexpression of L-isoaspartate O-methyltransferase in Escherichia coli increases heat shock survival by a mechanism independent of methyltransferase activity (2003), J. Biol. Chem., 278, 50880-50886.
[Hicks 2005] Hicks, W.M.; Kotlajich, M.V.; Visick, J.E. Recovery from long-term stationary phase and stress survival in Escherichia coli require the L-isoaspartyl protein carboxyl methyltransferase at alkaline pH (2005), Microbiology, 151, 2151-2158.
[Lanthier 2006] Lanthier, J.; Desrosiers, R.R. Regulation of protein L-isoaspartyl methyltransferase by cell-matrix interactions: involvement of integrin alphavbeta3, PI 3-kinase, and the proteasome (2006), Biochem. Cell Biol., 84, 684-694.
[Kharbanda 2007] Kharbanda, K.K.; Mailliard, M.E.; Baldwin, C.R.; Sorrell, M.F.; Tuma, D.J. Accumulation of proteins bearing atypical isoaspartyl residues in livers of alcohol-fed rats is prevented by betaine administration: effects on protein-L-isoaspartyl methyltransferase activity (2007), J. Hepatol., 46, 1119-1125.
[Carter 2008] Carter, W.G.; Aswad, D.W. Formation, localization, and repair of L-isoaspartyl sites in histones H2A and H2B in nucleosomes from rat liver and chicken erythrocytes (2008), Biochemistry, 47, 10757-10764.
[Gomez 2008] Gomez, T.A.; Banfield, K.L.; Clarke, S.G. The protein L-isoaspartyl-O-methyltransferase functions in the Caenorhabditis elegans stress response (2008), Mech. Ageing Dev., 129, 752-758.
[Verma 2010] Verma, P.; Singh, A.; Kaur, H.; Majee, M. Protein L-isoaspartyl methyltransferase1 (CaPIMT1) from chickpea mitigates oxidative stress-induced growth inhibition of Escherichia coli (2010), Planta, 231, 329-336.
[Fang 2010] Fang, P.; Li, X.; Wang, J.; Xing, L.; Gao, Y.; Niu, L.; Teng, M. Crystal structure of the protein L-isoaspartyl methyltransferase from Escherichia coli (2010), Cell Biochem. Biophys., 58, 163-167.
[Khare 2011] Khare, S.; Linster, C.L.; Clarke, S.G. The interplay between protein L-isoaspartyl methyltransferase activity and insulin-like signaling to extend lifespan in Caenorhabditis elegans (2011), PLoS ONE, 6, e20850.
[Wei 2015] Wei, Y.; Xu, H.; Diao, L.; Zhu, Y.; Xie, H.; Cai, Q.; Wu, F.; Wang, Z.; Zhang, J.; Xie, H. Protein repair L-isoaspartyl methyltransferase 1 (PIMT1) in rice improves seed longevity by preserving embryo vigor and viability (2015), Plant Mol. Biol., 89, 475-492.
[Verma 2013] Verma, P.; Kaur, H.; Petla, B.P.; Rao, V.; Saxena, S.C.; Majee, M. Protein L-isoaspartyl methyltransferase2 is differentially expressed in chickpea and enhances seed vigor and longevity by reducing abnormal isoaspartyl accumulation predominantly in seed nuclear proteins (2013), Plant Physiol., 161, 1141-1157.
[Chatterjee 2019] Chatterjee, T.; Das, G.; Chatterjee, B.K.; Dhar, J.; Ghosh, S.; Chakrabarti, P. The role of isoaspartate in fibrillation and its prevention by protein-L-isoaspartyl methyltransferase (2019), Biochim. Biophys. Acta, 1864, 129500 .
[Dung 2016] Dung, T.T.; Yi, Y.S.; Heo, J.; Yang, W.S.; Kim, J.H.; Kim, H.G.; Park, J.G.; Yoo, B.C.; Cho, J.Y.; Hong, S. Critical role of protein L-isoaspartyl methyltransferase in basic fibroblast growth factor-mediated neuronal cell differentiation (2016), BMB Rep., 49, 437-442 .
[Petla 2016] Petla, B.P.; Kamble, N.U.; Kumar, M.; Verma, P.; Ghosh, S.; Singh, A.; Rao, V.; Salvi, P.; Kaur, H.; Saxena, S.C.; Majee, M. Rice protein L-isoaspartyl methyltransferase isoforms differentially accumulate during seed maturation to restrict deleterious isoAsp and reactive oxygen species accumulation and are implicated in seed vigor and longevity (2016), New Phytol., 211, 627-645 .